Module: Galactonate degradation, De Ley-Doudoroff pathway, galactonate => glycerate-3P
KEGG module M00552
Class: Pathway modules > Carbohydrate metabolism > Other carbohydrate metabolism

## Reaction steps
1) D-Galactonate => 2-Dehydro-3-deoxy-D-galactonate. D-Galactonate <=> 2-Dehydro-3-deoxy-D-galactonate + H2O (R03033, EC 4.2.1.140, 4.2.1.6); catalysed by galactonate dehydratase (dgoD, K01684). Genes: E. coli dgoD.
2) 2-Dehydro-3-deoxy-D-galactonate => 2-Dehydro-3-deoxy-6-phospho-D-galactonate. ATP + 2-Dehydro-3-deoxy-D-galactonate <=> ADP + 2-Dehydro-3-deoxy-6-phospho-D-galactonate (R03387, EC 2.7.1.178, 2.7.1.58); catalysed by 2-dehydro-3-deoxygalactonokinase (dgoK, K00883). Genes: E. coli dgoK.
3) 2-Dehydro-3-deoxy-6-phospho-D-galactonate => D-Glyceraldehyde 3-phosphate. 2-Dehydro-3-deoxy-6-phospho-D-galactonate <=> Pyruvate + D-Glyceraldehyde 3-phosphate (R01064, EC 4.1.2.21, 4.1.2.55); catalysed by 2-dehydro-3-deoxyphosphogalactonate aldolase (dgoA, K01631), 2-dehydro-3-deoxy-phosphogluconate/2-dehydro-3-deoxy-6-phosphogalactonate aldolase (kdgA, K28887). Genes: E. coli dgoA.
4) D-Glyceraldehyde 3-phosphate => 3-Phospho-D-glyceroyl phosphate. D-Glyceraldehyde 3-phosphate + Orthophosphate + NAD+ <=> 3-Phospho-D-glyceroyl phosphate + NADH + H+ (R01061, EC 1.2.1.12, 1.2.1.59); catalysed by glyceraldehyde 3-phosphate dehydrogenase (phosphorylating) (GAPDH, gapA, K00134), glyceraldehyde-3-phosphate dehydrogenase (NAD(P)+) (phosphorylating) (gap2, gapB, K00150). Genes: human GAPDH; budding yeast TDH3, TDH1, TDH2; Arabidopsis GAPC2, GAPCP-2, GAPCP-1, GAPC1; E. coli gapA. Alternatively: D-Glyceraldehyde 3-phosphate + Orthophosphate + NADP+ <=> 3-Phospho-D-glyceroyl phosphate + NADPH + H+ (R01063, EC 1.2.1.13, 1.2.1.59); catalysed by glyceraldehyde-3-phosphate dehydrogenase (NAD(P)+) (phosphorylating) (gap2, gapB, K00150).
5) 3-Phospho-D-glyceroyl phosphate => 3-Phospho-D-glycerate. ATP + 3-Phospho-D-glycerate <=> ADP + 3-Phospho-D-glyceroyl phosphate (R01512, EC 2.7.2.3); catalysed by phosphoglycerate kinase (PGK, pgk, K00927). Genes: human PGK1, PGK2; budding yeast PGK1; Arabidopsis AT1G56190, PGK, PGK1; E. coli pgk.

## Required orthologs, block by block
1) galactonate dehydratase (dgoD, K01684)
2) 2-dehydro-3-deoxygalactonokinase (dgoK, K00883) or 2-dehydro-3-deoxyglucono/galactono-kinase (kdgK1_2, K28886)
3) 2-dehydro-3-deoxyphosphogalactonate aldolase (dgoA, K01631) or 2-dehydro-3-deoxy-phosphogluconate/2-dehydro-3-deoxy-6-phosphogalactonate aldolase (kdgA, K28887)
4) glyceraldehyde-3-phosphate dehydrogenase (NAD(P)+) (phosphorylating) (gap2, gapB, K00150) or glyceraldehyde 3-phosphate dehydrogenase (phosphorylating) (GAPDH, gapA, K00134)
5) phosphoglycerate kinase (PGK, pgk, K00927)

## Logical definition
K01684 (K00883,K28886) (K01631,K28887) (K00150,K00134) K00927

## Organisms with the complete set
  1216 genomes: Bacteria 1216
  Including Escherichia coli K-12 MG1655

## Pathways
  Galactose metabolism (map00052)
  Metabolic pathways (map01100)

## References
  Szumilo T. Pathway for D-galactonate catabolism in nonpathogenic mycobacteria. J Bacteriol 148:368-70 (1981) PMID:7287628
